CadR-PbrR regulon
Xanthobacter autotrophicus Py2, RegPrecise 3

Biological process: Lead resistance; Cadmium resistance
Effector: Lead ion, (Pb2+); Cadmium, ion (Cd2+)
Regulator family: MerR
Regulator locus tag: Xaut_3979, Xaut_3339, Xaut_2900, Xaut_0800
Regulog: CadR-PbrR - Rhizobiales
Regulator type: Transcription factor
Regulation mode: activator
Size: 2 genes in 2 operons
Method: comparative genomics reconstruction; positions are relative to the first gene's start codon

Regulated operons:
Operon cadA
  Site: CTCCTCTAGTGACTAGAGTAT at -28 (score 6)
  cadA (Xaut_3978): Lead, cadmium, zinc and mercury transporting ATPase (EC 3.6.3.3)
Operon cadA
  Site: CTCCTCTAGTGACTAGAGTAT at -28 (score 6)
  cadA (Xaut_3338): Lead, cadmium, zinc and mercury transporting ATPase (EC 3.6.3.3)
